Diagram illustrating the molecular mechanism of LINC01315 in proliferation, invasion, and migration of OSCC cells
LINC01315 Impairs microRNA-211-Dependent DLG3 Downregulation to Inhibit the Development of Oral Squamous Cell Carcinoma. Fu-Bo Chen, et al. Front Oncol. 2020;10:556084. PMC7549330, F7

Diagram illustrating the molecular mechanism of LINC01315 in proliferation, invasion, and migration of OSCC cells. LINC01315 can competitively bind to miR-211 and attenuate the binding of miR-211 to DLG3, which promotes the binding of DLG3 to MST1/2, leading to activation of the Hippo signaling pathway. The reduced translocation of YAP protein into nuclei correspondingly led to suppression of the proliferation, migration and invasion of OSCC cells and promotion of cell apoptosis.

Automatic matches of the figure's words to Homo sapiens gene names (unchecked): DLG3, LINC01315, MST1
